Organism: Homo sapiens

Regulation collected from pathway and interaction resources:
- TP53 (Cellular tumor antigen p53) induces transcription of [this gene product] [HTRI, HTRIdb, DoRothEA confidence D; PMID 16980608]
- hsa-miR-100 targets the mRNA of [this gene product] [miRTarBase; PMID 23778488]

Intercellular roles and location: intracellular

Target: ZNF215
Identifier: Q9UL58
Protein name: Zinc finger protein 215